menatetrenone
Danio rerio, Comparative Toxicogenomics Database, MeSH C030814

Effects on cell and tissue processes:
- menatetrenone inhibits the reaction [UBIAD1 protein affects vasculogenesis], in Head (PMID 23533172)
